lysozyme (glycosyl hydrolase 22 family) (EC 3.2.1.17): catalytic mechanism

Lysozymes have primarily a bacteriolytic function, it hydrolyses specific bonds between NAG and NAM in peptidoglycan, which forms the bacterial cell wall. Lysosymes in tissues and body fluids are associated with the monocyte- macrophage system and enhance the activity of immunoagents. Historically there has been much debate about the mechanism of the enzyme, but recent evidence overwhelmingly supports the presence of a covalently bound intermediate. This discredits the Phillips mechanism which proposed an oxycarbenium intermediate.
Reference protein: Lysozyme C, LYZ (P00698) of Gallus gallus (Chicken)
Reaction: water (CHEBI:15377) + beta-MurNAc-(1->4)-beta-D-GlcpNAc (CHEBI:87004) => N-acetyl-beta-D-muramic acid (CHEBI:40729) + N-acetyl-beta-D-glucosamine (CHEBI:28009)

Catalytic residues:
- Asp66 (Asp48 in PDB 1dpx chain A, CATH 1.10.530.10): 
- Ser68 (Ser50 in PDB 1dpx chain A, CATH 1.10.530.10): 
- Asn64 (Asn46 in PDB 1dpx chain A, CATH 1.10.530.10): 
- Asn77 (Asn59 in PDB 1dpx chain A, CATH 1.10.530.10): 
- Asp70 (Asp52 in PDB 1dpx chain A, CATH 1.10.530.10): covalently attached, electrostatic stabiliser, nucleofuge, nucleophile, polar/non-polar interaction
- Glu53 (Glu35 in PDB 1dpx chain A, CATH 1.10.530.10): hydrogen bond acceptor, hydrogen bond donor, proton acceptor, proton donor

Mechanism proposal 1 (rating 3 of 3): Asp52 attacks the C1 of the peptidoglycan in a nucleophilic substitution that results in the NAG portion of the peptidoglycan being covalently attached to the enzyme and the NAM being released. NAM deprotonates Glu35. Glu35 deprotonates water, which attacks the C1 of the covalently bound NAG intermediate in a nucleophilic substitution that results in the NAG product and free Asp52
Step 1. During this step, the C1 migrates (in an electrophilic manner) from above the ring plane to below the ring plane to approach the catalytic nucleophile (Asp52), which hardly changes its position during the course of the reaction. Asp52 then attacks the C1 of the peptidoglycan in a nucleophilic substitution that results in the NAG portion of the peptidoglycan being covalently attached to the enzyme and the NAM being released. NAM deprotonates Glu35.
Step 2. During this step, the C1 migrates from its position below the ring plane to form a bond with a water molecule positioned in the location previously occupied by the substrate glycosidic oxygen [PMID:11518970]. Glu35 deprotonates water, which attacks the C1 of the covalently bound NAG intermediate in a nucleophilic substitution that results in the NAG product and free Asp52.
Chemical components: enzyme-substrate complex formation, intermediate terminated, overall product formed, bimolecular nucleophilic substitution, native state of enzyme regenerated, enzyme-substrate complex cleavage, hydrolysis, rate-determining step, intermediate collapse, overall reactant used, intermediate formation, proton transfer
References: (PMID:11518970); (PMID:15688446); (PMID:11524668); (PMID:24699657); (PMID:25514638)

Mechanism proposal 2 (rating 1 of 3): The so-called Phillips mechanism in which the enzyme proceeds via a oxycarbenium intermediate. Text book mechanism of Lysozyme, disproved.
Step 1. The anomeric oxygen eliminates the NAG with concomitant deprotontaion of Glu35.
Step 2. Glu35 deprotonates the catalytic water, which adds to the carbon of the oxycarbocation group.
Chemical components: bimolecular nucleophilic addition, unimolecular elimination by the conjugate base, proton transfer
References: (PMID:8535779)
